Reaction: hydrogencarbonate [side 1] + 2,4-dinitrophenyl-S-glutathione [side 1] + prostaglandin A2 [side 2] = hydrogencarbonate [side 2] + 2,4-dinitrophenyl-S-glutathione [side 2] + prostaglandin A2 [side 1]
Mass and charge balanced. Transport between compartments.
Compounds:
- hydrogencarbonate (MNXM1094693; chebi:17544), CHO3, charge -1, SMILES [H]OC(=O)[O-]
- 2,4-dinitrophenyl-S-glutathione (MNXM1101886; chebi:133977), C16H18N5O10S, charge -1, SMILES [NH3+][C@@H](CCC(=O)N[C@@H](CSC1=C([N+](=O)[O-])C=C([N+](=O)[O-])C=C1)C(=O)NCC(=O)[O-])C(=O)[O-]
- prostaglandin A2 (MNXM7702; chebi:133370), C20H29O4, charge -1, SMILES CCCCC[C@H](O)/C=C/[C@H]1C=CC(=O)[C@@H]1C/C=C\CCCC(=O)[O-]

The same reaction in each source database:
- BiGG: Bicarbonate [extracellular] + S-glutathionyl-2-4-dinitrobenzene [extracellular] + Prostaglandin A2 [cytosol] = Bicarbonate [cytosol] + S-glutathionyl-2-4-dinitrobenzene [cytosol] + Prostaglandin A2 [extracellular]

Names: Resistance-Nodulation-Cell Division (RND)
EC numbers: 2.A.60.1.5
Source identifiers: BiGG r2261
MetaNetX MNXR106158
